Organism: Homo sapiens
Source: CORUM
Cell line: HeLa cells
Purification: anti bait coimmunoprecipitation
Reference: PMID 16543152

Subunits (7):
- NCAPD2 (non-SMC condensin I complex subunit D2): Condensin complex subunit 1
- NCAPG (non-SMC condensin I complex subunit G): Condensin complex subunit 3
- NCAPH (non-SMC condensin I complex subunit H): Condensin complex subunit 2
- PARP1 (poly(ADP-ribose) polymerase 1): Poly [ADP-ribose] polymerase 1
- SMC2 (structural maintenance of chromosomes 2): Structural maintenance of chromosomes protein 2
- SMC4 (structural maintenance of chromosomes 4): Structural maintenance of chromosomes protein 4
- XRCC1 (X-ray repair cross complementing 1): DNA repair protein XRCC1

Complex: Condensin I-PARP-1-XRCC1 complex
The association between PARP-1 and XRCC1 was enhanced in response to DNA damage.
Functions: nucleus; DNA repair; DNA damage response
